Caption: Each row represents a simulated individual with a heterogeneous presentation of risk factors related to lung function. Case 1 (top row) represents an individual with good lung function (pink lung tissue) and genomic and environmental components consistent with healthy lung function (grey to red nodes). These have a neutral to positive influence on lung function represented by the grey and red edges (arrow), respectively. Case 2 has high fasting glucose and neutral (grey) loading of genetic variants (pharmagenic enrichment score [PES]) associated with lung function pathways. After treatment with antihyperglycaemic agents, or some other intervention to lower blood glucose, lung function is improved (red edge) sufficiently for therapeutic effect, represented by pink lungs. Case 3 has enrichment of genetic variants (PES) associated with poorer lung function in the class b2 secretin pathway. To improve lung function, they are treated with drugs, such as pramlintide (which targets RAMP1, RAMP2, and RAMP3) and exenatide (GLP1R agonist), which works by modulating genes in the class b2 secretin pathway to ameliorate the enrichment of poor lung function variants in that pathway. The broken edge between fasting glucose and the class b2 secretin pathway represents the probable connection or shared genes between these nodes as receptors in this pathway are involved in glycaemic regulation. Case 4 also presents with poor lung function (blue lung tissue) and enrichment of poor lung function-associated variants in the circadian clock pathway (blue node). This individual’s lung function was then treated by compounds, such as doconexent, which act on the circadian clock pathway. This schematic is only representative of many thousands of treatment scenarios potentially informed by this treatment decision tool, which could be applied to any phenotype with large genome-wide association studies available.
Paper: Genetic association and causal inference converge on hyperglycaemia as a modifiable factor to improve lung function. William R Reay, et al. eLife. 2021;10:e63115. PMC8060032, Figure 5
Pathway figure: Drug repositioning and precision implementation in lung function deficits directed by causal enrichment of environmental and genetic risk factors
